AP2B1 (Homo sapiens): relations recorded in PhosphoSitePlus

AP2B1 has its phosphorylation controlled by PRKD1 [PMID 21049007, 31492751]; SRC [PMID 15592455, 17456551, 18083107, 18938240].